MAPK mediated signaling pathway induced by interleukins leading to mucus hypersecretion
Cytokine Storm and Mucus Hypersecretion in COVID-19: Review of Mechanisms. Mohsin Ali Khan, et al. J Inflamm Res. 2021;14:175-189. PMC7838037, F4

Automatic matches of the figure's words to Homo sapiens gene names (unchecked): IL16, GRB2, MYD88, MUC5AC, MUC1, MUC4, MUC2, MUC5B, MARCKS, SNAR-E
